Uncharacterized ABC transporter ATP-binding protein ybiT (ybiT, Z1042, UniProt P0A9U5)

Organism: Escherichia coli K-12 MG1655
Location: Cytoplasmic
General function: Involved in nucleotide binding
Specific function: Specific function unknown

Gene Ontology:
Function: adenyl nucleotide binding; adenyl ribonucleotide binding; ATP binding; ATPase activity; binding; catalytic activity; hydrolase activity; hydrolase activity, acting on acid anhydrides; hydrolase activity, acting on acid anhydrides, in phosphorus-containing anhydrides; nucleoside binding; nucleoside-triphosphatase activity; nucleotide binding; purine nucleoside binding; pyrophosphatase activity

References:
PMID 11258796, PMID 11206551